GlyR
Type: protein family
Organism: Homo sapiens
Identifier: SIGNOR-PF62
Members: GLRA3, GLRA1, GLRA2, GLRB

Targets:
1. GlyR (protein family) up-regulates the quantity of chloride (small molecule) by relocalization. PMID 18721822